Data on one enzyme class from the literature (BRENDA) (part 6 of 15)
Reaction: protein glutamine + alkylamine = protein N5-alkylglutamine + NH3

Tovar-Vidales, T.; Roque, R.; Clark, A.F.; Wordinger, R.J. Tissue transglutaminase expression and activity in normal and glaucomatous human trabecular meshwork cells and tissues (2008), Invest. Ophthalmol. Vis. Sci., 49, 622-628.
Organisms: Homo sapiens
Source tissue: reticulum trabeculare (normal and glaucomatous cells express tissue transglutaminase 2. TGM2 protein levels and enzyme activities are elevated in glaucomatous cells)

Cabrera-Chavez, F.; Rouzaud-Sandez, O.; Sotelo-Cruz, N.; Calderon de la Barca, A.M. Transglutaminase treatment of wheat and maize prolamins of bread increases the serum IgA reactivity of celiac disease patients (2008), J. Agric. Food Chem., 56, 1387-1391.
Organisms: Homo sapiens
Application: medicine (Celiac disease is mediated by IgA antibodies to wheat gliadins and tissue transglutaminase (tTG). As tTG is homologous to microbial transglutaminase (mTG) used to improve foodstuff quality, it could elicit the immune response of celiac patients. Sera pool IgA titers are higher against prolamins of mTG-treated wheat or gluten-free breads than against mTG-untreated, mainly due to two individual patients sera. The electrophoretic pattern of gluten-free bread prolamins is changed by the mTG treatment, and a new 31000 band originates in maize is recognized by three CD patients IgA. It is suggested that IgA immunoreactivity can be used as a preliminary test of the safeness of a food product for celiac disease patients)

Zhang, D.; Wang, M.; Du, G.; Zhao, Q.; Wu, J.; Chen, J. Surfactant protein of the Streptomyces subtilisin inhibitor family inhibits transglutaminase activation in Streptomyces hygroscopicus (2008), J. Agric. Food Chem., 56, 3403-3408.
Organisms: Streptomyces hygroscopicus
Activators (+): a model for TGase-activating protease inhibitor-regulated TGase activation process is proposed

Hartley, D.M.; Zhao, C.; Speier, A.C.; Woodard, G.A.; Li, S.; Li, Z.; Walz, T. Transglutaminase induces protofibril-like amyloid beta-protein assemblies that are protease-resistant and inhibit long-term potentiation (2008), J. Biol. Chem., 283, 16790-16800.
Organisms: Cavia porcellus, Homo sapiens
Natural substrates and products: TGase induces rapid aggregation of amyloid beta-protein within 0.5-30 min, which is not observed with chemical cross-linkers. Both amyloid beta-protein40 and amyloid beta-protein42 are good substrates for TGase but show different aggregation patterns. Guinea pig and human TGase induced similar amyloid beta-protein aggregation patterns, and oligomerization is observed with amyloid beta-protein40 concentrations as low as 50 nM. The formed amyloid beta-protein40 species ranges from 5 to 6 nm spheres to curvilinear structures of the same width, but up to 100 nm in length. TGase-induced amyloid beta-protein40 assemblies are resistant to a 1 h incubation with either neprilysin or insulin degrading enzyme, whereas the monomer is rapidly degraded by both proteases [Homo sapiens]; TGase induces rapid aggregation of amyloid beta-protein within 0.530 min, which is not observed with chemical cross-linkers. Both amyloid beta-protein40 and amyloid beta-protein42 are good substrates for TGase but show different aggregation patterns. Guinea pig and human TGase induced similar amyloid beta-protein aggregation patterns, and oligomerization is observed with amyloid beta-protein40 concentrations as low as 50 nM. The formed amyloid beta-protein40 species ranges from 5 to 6 nm spheres to curvilinear structures of the same width, but up to 100 nm in length. TGase-induced amyloid beta-protein40 assemblies are resistant to a 1 h incubation with either neprilysin or insulin degrading enzyme, whereas the monomer is rapidly degraded by both proteases [Cavia porcellus]
Substrates and products: TGase induces rapid aggregation of amyloid beta-protein within 0.5-30 min, which is not observed with chemical cross-linkers. Bothamyloid beta-protein40 and amyloid beta-protein42 are good substrates for TGase but show different aggregation patterns. Guinea pig and human TGase-induced similar amyloid beta-protein aggregation patterns, and oligomerization is observed with amyloid beta-protein40 concentrations as low as 50 nM. The formed amyloid beta-protein40 species ranges from 5 to 6 nm spheres to curvilinear structures of the same width, but up to 100 nm in length. TGase-induced amyloid beta-protein40 assemblies are resistant to a 1 h incubation with either neprilysin or insulin degrading enzyme, whereas the monomer is rapidly degraded by both proteases [Cavia porcellus]
Source tissue: liver [Cavia porcellus]
Application: medicine (TGase can contribute to Alzheimer disease by initiating amyloid beta-protein oligomerization and aggregation at physiological levels, by reducing the clearance of amyloid beta-protein due to the generation of protease-resistant amyloid beta-protein species, and by forming amyloid beta-protein assemblies that inhibit processes involved in memory and learning. TGase might constitute a specific therapeutic target for slowing or blocking the progression of Alzheimer disease) [Homo sapiens]

Hemung, B.; Yongsawatdigul, J. Partial purification and characterization of transglutaminase from threadfin bream (Nemipterus sp.) liver (2008), J. Food Biochem., 32, 182-200.
Organisms: Nemipterus sp.
Substrates and products: monodansylcadaverine + N,N'-dimethylated casein -> ?; enzyme catalyzes the cross-linking of the myosin heavy chains of Nemipterus sp.
Metals and ions: Ca2+ (enzyme requires Ca2+ up to 1 mM for full activation); Sr2+ (10 mM Sr2+, activates)
Inhibitors (-): (NH4)2SO4; Co2+; Cu2+; EDTA; Fe2+; Mn2+; Monoiodoacetic acid; N-ethylmaleimide; NaCl (1.2 M, 25% inhibition)
Specific activity: 3.92 µmol/min/mg
Source tissue: liver
Subunits: x * 95000, SDS-PAGE
Molecular weight: 95000 Da (x * 95000, SDS-PAGE)
pH optimum: 8.5-9
pH range: 6.5-10 (pH 6.5: about 65% of maximal activity, pH 10.0: about 60% of maximal activity)
Temperature optimum: 50 °C
Temperature range: 40-60 °C (40°C: about 50% of maximal activity, 60°C: about 90% of maximal activity)
Purification: partial

Maiuri, L.; Luciani, A.; Giardino, I.; Raia, V.; Villella, V.R.; DApolito, M.; Pettoello-Mantovani, M.; Guido, S.; Ciacci, C.; Cimmino, M.; Cexus, O.N.; Londei, M.; Quaratino, S. Tissue transglutaminase activation modulates inflammation in cystic fibrosis via PPARgamma down-regulation (2008), J. Immunol., 180, 7697-7705.
Organisms: Homo sapiens
Source tissue: bronchial epithelial cell (ex vivo cultures of nasal polyp mucosal explants of Cystic fibrosis patients and controls, cystic fibrosis transmembrane conductance regulator-defective IB3-1 bronchial epithelial cells, C38 isogenic CFTR corrected, and 16HBE normal bronchial epithelial cell lines. A defective cystic fibrosis transmembrane conductance regulator induces a remarkable up-regulation of tissue transglutaminase in both tissues and cell lines. The increased TG2 activity leads to functional sequestration of the anti-inflammatory peroxisome proliferator-activated receptor gamma and increase of the classic parameters of inflammation)
Application: medicine (central role of TG2 in the mechanistic pathway of CF inflammation, opening a possible new wave of therapies for sufferers of chronic inflammatory diseases)

Campisi, A.; Bramanti, V.; Caccamo, D.; Li Volti, G.; Cannavo, G.; Curro, M.; Raciti, G.; Galvano, F.; Amenta, F.; Vanella, A.; Ientile, R.; Avola, R. Effect of growth factors and steroids on transglutaminase activity and expression in primary astroglial cell cultures (2008), J. Neurosci. Res., 86, 1297-1305.
Organisms: Rattus norvegicus
Source tissue: astrocyte (insulin-like growth factor-I, epidermal growth factor, and insulin markedly increase TG-2 expression and activity. This effect is reduced when glial cultures are primed with both dexamethasone and estradiol. The regulation of TG-2 in astrocytes is signal- and hormone dependent)

Gupta, M.; Greenberg, C.S.; Eckman, D.M.; Sane, D.C. Arterial vimentin is a transglutaminase substrate: a link between vasomotor activity and remodeling? (2007), J. Vasc. Res., 44, 339-344.
Organisms: Homo sapiens
Natural substrates and products: vimentin is a major arterial substrate for transglutaminase, transglutaminase-mediated vimentin dimerization produces a novel unifying pathway by which vasodilatory and remodeling responses may be regulated
Source tissue: carotid atherosclerotic plaque

Akar, U.; Ozpolat, B.; Mehta, K.; Fok, J.; Kondo, Y.; Lopez-Berestein, G. Tissue transglutaminase inhibits autophagy in pancreatic cancer cells (2007), Mol. Cancer Res., 5, 241-249.
Organisms: Homo sapiens
Source tissue: Bx-PC3 cell (PKCdelta plays an important role in regulation of TG2 expression in pancreatic ductal carcinoma cells and helps protect cells from autophagy, thus contributing to resistance to treatment); CAPAN-2 cell (PKCdelta plays an important role in regulation of TG2 expression in pancreatic ductal carcinoma cells and helps protect cells from autophagy, thus contributing to resistance to treatment); MDA-Panc-28 cell (PKCdelta plays an important role in regulation of TG2 expression in pancreatic ductal carcinoma cells and helps protect cells from autophagy, thus contributing to resistance to treatment); MiaPaCa-2 cell (PKCdelta plays an important role in regulation of TG2 expression in pancreatic ductal carcinoma cells and helps protect cells from autophagy, thus contributing to resistance to treatment); PANC-1 cell (PKCdelta plays an important role in regulation of TG2 expression in pancreatic ductal carcinoma cells and helps protect cells from autophagy, thus contributing to resistance to treatment); pancreatic ductal carcinoma cell (PKCdelta plays an important role in regulation of TG2 expression in pancreatic ductal carcinoma cells and helps protect cells from autophagy, thus contributing to resistance to treatment)

Siegel, M.; Khosla, C. Transglutaminase 2 inhibitors and their therapeutic role in disease states (2007), Pharmacol. Ther., 115, 232-245.
Organisms: Cavia porcellus, Homo sapiens, Mus musculus
Reaction and mechanism: protein glutamine + alkylamine = protein N5-alkylglutamine + NH3 (the first step in both types of modifications is the acylation of the active site cysteine (Cys277) of TG2 by a protein-bound glutamine residue, resulting in the liberation of ammonia and the formation of a thioester intermediate between TG2 and the glutamine bearing protein substrate. In TG2 catalyzed transamidation, the thioester intermediate is attacked by a nucleophilic primary amine, either a small molecule amine such as putrescine or the epsilon-amino group of protein-bound lysine residues. This results in the formation of relatively stable isopeptide bonds) [Homo sapiens]
Natural substrates and products: functions of TG2: wound healing, macrophage phagocytosis, TGF-beta activation, protein kinase activity, association with calreticulin, and association with G-protein coupled receptor GPR56. The majority of these functions are independent of the enzymatic transamidation activity of the protein. Transglutaminase 2 is involved in the pathogenesis of a number of diseases, such as celiac sprue, neurodegenerative disorders, diabetes, liver cirrhosis and fibrosis, renal scarring, and certain types of cancer. It is the enzymatic function of TG2 that is thought to contribute to the pathology or etiology of most of the aforementioned diseases [Homo sapiens]
Metals and ions: Ca2+ (required) [Homo sapiens]
Inhibitors (-): 2-Iodoacetamide [Cavia porcellus]; 5-(biotinamido)pentylamine [Homo sapiens]; cystamine [Homo sapiens]; GDP [Homo sapiens]; GTP (causes significant shifts in electrophoretic mobility of the protein under native conditions) [Homo sapiens]; Monodansylcadaverine [Homo sapiens]; N-[(3-bromo-4,5-dihydroisoxazol-5-yl)methyl]-5-fluoro-Na-[(quinolin-3-ylmethoxy)carbonyl]-L-tryptophanamide [Homo sapiens]; N-[(3-bromo-4,5-dihydroisoxazol-5-yl)methyl]-5-fluoro-Na-[(quinolin-3-ylmethoxy)carbonyl]tryptophanamide [Homo sapiens]; N-[(6Z)-8-amino-2-[[(benzyloxy)carbonyl]amino]-8-oxooct-6-enoyl]glycine [Cavia porcellus]; N-[[(5S)-3-bromo-4,5-dihydroisoxazol-5-yl]methyl]-5-fluoro-Na-[(quinolin-3-ylmethoxy)carbonyl]-L-tryptophanamide [Homo sapiens]; Na-[(benzyloxy)carbonyl]-N-[(3-bromo-4,5-dihydroisoxazol-5-yl)methyl]-5-fluorotryptophanamide [Homo sapiens]; Nalpha-[(benzyloxy)carbonyl]-N-[(3-bromo-4,5-dihydroisoxazol-5-yl)methyl]-L-tyrosinamide [Homo sapiens]; putrescine [Homo sapiens]; quinolin-3-ylmethyl [(1S)-2-([[(5S)-3-bromo-4,5-dihydroisoxazol-5-yl]methyl]amino)-1-(4-hydroxybenzyl)-2-oxoethyl]carbamate [Homo sapiens]; quinolin-3-ylmethyl [(1S)-2-[[(3-bromo-4,5-dihydroisoxazol-5-yl)methyl]amino]-1-(4-hydroxybenzyl)-2-oxoethyl]carbamate [Homo sapiens]; [(2-[[(benzyloxy)carbonyl]amino]-4-[5-(formylamino)-1,2,4-thiadiazol-3-yl]butanoyl)amino]acetic acid [Cavia porcellus]; [(4-[3-(aminocarbonyl)oxiran-2-yl]-2-[[(benzyloxy)carbonyl]amino]butanoyl)amino]acetic acid [Cavia porcellus]; [([3-(aminocarbonyl)oxiran-2-yl][[(benzyloxy)carbonyl]amino]acetyl)amino]acetic acid [Cavia porcellus]; [[(4E)-6-amino-2-[[(benzyloxy)carbonyl]amino]-6-oxohex-4-enoyl]amino]acetic acid [Cavia porcellus]; [[(5E)-7-amino-2-[[(benzyloxy)carbonyl]amino]-7-oxohept-5-enoyl]amino]acetic acid [Cavia porcellus]; [[(6Z)-8-amino-2-[[(benzyloxy)carbonyl]amino]-8-oxooct-6-enoyl]amino]acetic acid [Cavia porcellus]
Ki: 0.000075 mM for 2-Iodoacetamide [Cavia porcellus]; 0.00028 mM for [[(6Z)-8-amino-2-[[(benzyloxy)carbonyl]amino]-8-oxooct-6-enoyl]amino]acetic acid [Cavia porcellus]; 0.00048 mM for [[(5E)-7-amino-2-[[(benzyloxy)carbonyl]amino]-7-oxohept-5-enoyl]amino]acetic acid [Cavia porcellus]; 0.00056 mM for [([3-(aminocarbonyl)oxiran-2-yl][[(benzyloxy)carbonyl]amino]acetyl)amino]acetic acid [Cavia porcellus]; 0.0011 mM for N-[(6Z)-8-amino-2-[[(benzyloxy)carbonyl]amino]-8-oxooct-6-enoyl]glycine [Cavia porcellus]; 0.00123 mM for [(4-[3-(aminocarbonyl)oxiran-2-yl]-2-[[(benzyloxy)carbonyl]amino]butanoyl)amino]acetic acid [Cavia porcellus]; 0.0013 mM for N-[[(5S)-3-bromo-4,5-dihydroisoxazol-5-yl]methyl]-5-fluoro-Na-[(quinolin-3-ylmethoxy)carbonyl]-L-tryptophanamide [Homo sapiens]; 0.00275 mM for [[(4E)-6-amino-2-[[(benzyloxy)carbonyl]amino]-6-oxohex-4-enoyl]amino]acetic acid [Cavia porcellus]; 0.004 mM for N-[(3-bromo-4,5-dihydroisoxazol-5-yl)methyl]-5-fluoro-Na-[(quinolin-3-ylmethoxy)carbonyl]-L-tryptophanamide [Homo sapiens]; 0.014 mM for [(2-[[(benzyloxy)carbonyl]amino]-4-[5-(formylamino)-1,2,4-thiadiazol-3-yl]butanoyl)amino]acetic acid [Cavia porcellus]; 0.018 mM for N-[(3-bromo-4,5-dihydroisoxazol-5-yl)methyl]-5-fluoro-Na-[(quinolin-3-ylmethoxy)carbonyl]tryptophanamide [Homo sapiens]; 0.019 mM for Na-[(benzyloxy)carbonyl]-N-[(3-bromo-4,5-dihydroisoxazol-5-yl)methyl]-5-fluorotryptophanamide [Homo sapiens]; 0.03 mM for quinolin-3-ylmethyl [(1S)-2-([[(5S)-3-bromo-4,5-dihydroisoxazol-5-yl]methyl]amino)-1-(4-hydroxybenzyl)-2-oxoethyl]carbamate [Homo sapiens]; 0.041 mM for quinolin-3-ylmethyl [(1S)-2-[[(3-bromo-4,5-dihydroisoxazol-5-yl)methyl]amino]-1-(4-hydroxybenzyl)-2-oxoethyl]carbamate [Homo sapiens]; 0.42 mM for Nalpha-[(benzyloxy)carbonyl]-N-[(3-bromo-4,5-dihydroisoxazol-5-yl)methyl]-L-tyrosinamide [Homo sapiens]
IC50: 0.009 mM for GTP [Homo sapiens]
Localisation: cytosol [Homo sapiens]; extracellular [Homo sapiens]
Source tissue: TG2 shows an ubiquitous expression pattern of this protein throughout the body [Homo sapiens]
Molecular weight: TG2 can assume multiple conformations [Homo sapiens]
pH range: the transamidation reaction is kinetically favored over deamidation at pH-values above 7, but the deamidation reaction becomes kinetically competitive as the pH is lowered below 7 or as the concentration of amine substrates is lowered below their Km values [Homo sapiens]
Application: medicine (cystamine delays the onset of the neurological symptoms associated with Huntingtons disease when applied to the R6/2 Huntingtons mouse model, and dihydroisoxazoles, when used in tandem with BCNU, are able to decrease tumor size and extend survival in a mouse model of glioblastoma) [Mus musculus]; medicine (transglutaminase 2 is involved in the pathogenesis of a number of diseases, such as celiac sprue, neurodegenerative disorders, diabetes, liver cirrhosis and fibrosis, renal scarring, and certain types of cancer. It is the enzymatic function of TG2 that is thought to contribute to the pathology or etiology of most of the aforementioned diseases. Therefore, inhibition of the TG2 active site offers a potential strategy to therapeutically treat these disease) [Homo sapiens]

Pinto-Marijuan, M.; de Agazio, M.; Zacchini, M.; Santos, M.A.; Torne, J.M.; Fleck, I. Response of transglutaminase activity and bound putrescine to changes in light intensity under natural or controlled conditions in Quercus ilex leaves (2007), Physiol. Plant., 131, 159-169.
Organisms: Quercus ilex
Source tissue: leaf (a diurnal trend of TGase activity is observed in plants under natural conditions in the forest, with the highest value corresponding to the maximum light intensity and amount of light received by the leaves. Plants that are in darkness until midday and suddenly exposed to high light intensity show enhanced TGase activity)

del Duca, S.; Betti, L.; Trebbi, G.; Serafini-Fracassini, D.; Torrigiani, P. Transglutaminase activity changes during the hypersensitive reaction, a typical defense response of tobacco NN plants to TMV (2007), Physiol. Plant., 131, 241-250.
Organisms: Nicotiana tabacum
Substrates and products: possible role of TGase activity in the defense against a viral plant pathogen
Source tissue: leaf (in tobacco mosaic virus-inoculated leaves, TGase activity increases from 24 h onwards relative to controls)

Della Mea, M.; De Filippis, F.; Genovesi, V.; Serafini Fracassini, D.; Del Duca, S. The acropetal wave of developmental cell death of tobacco corolla is preceded by activation of transglutaminase in different cell compartments (2007), Plant Physiol., 144, 1211-1222.
Organisms: Nicotiana tabacum
Localisation: cell wall (relationship between developmental cell death and TGase. TGase possibly released in the cell wall through the Golgi vesicles could cooperate to cell wall strengthening, especially at the abscission zone and possibly during corolla shape change); plastid (the plastid TGase, stabilizing the photosystems, could sustain the energy requirements for the senescence progression)
Source tissue: corolla (endogenous TGase activity increases during developmental cell death reaching a maximum soon after the corolla opening. The activity maximum shifts from proximal to distal part, preceding the developmental cell death acropetal pattern)

Pinkas, D.M.; Strop, P.; Brunger, A.T.; Khosla, C. Transglutaminase 2 undergoes a large conformational change upon activation (2007), PLoS Biol., 5, e327.
Organisms: Homo sapiens
Substrates and products: Ac-PQLPF-NH2 + putrescine -> ?
Inhibitors (-): Ac-P(6-diazo-5-oxo-L-norleucine)LPF-NH2 (high-affinity irreversible inhibitor of TG2. The inhibitor stabilizes TG2 in an extended conformation that is dramatically different from earlier transglutaminase structures. The active site is exposed, revealing that catalysis takes place in a tunnel, bridged by two tryptophan residues that separate acyl-donor from acyl-acceptor and stabilize the tetrahedral reaction intermediates)
Ki: 0.00006 mM for Ac-P(6-diazo-5-oxo-L-norleucine)LPF-NH2
KM: kinetic parameters of wild-type TG2, T360W, and T360A mutants using Ac-PQLPF-NH2 as the acyl-donor and putrescine as the acyl-acceptor
kcat: kinetic parameters of wild-type TG2, T360W, and T360A mutants using Ac-PQLPF-NH2 as the acyl-donor and putrescine as the acyl-acceptor
Variants: T360A (mutants show an increase in preference for deamidation with respect to transamidation compared to the wild-type enzyme); T360W (mutants show an increase in preference for deamidation with respect to transamidation compared to the wild-type enzyme); W241A (no detectable activity); W332A (no detectable activity)
Crystal structure: crystallization of the enzyme inhibited with Ac-P(6-diazo-5-oxo-L-norleucine)LPF-NH2, hanging-drop method at 25°C, 2 A resolution

Siegel, M.; Strnad, P.; Watts, R.E.; Choi, K.; Jabri, B.; Omary, M.B.; Khosla, C. Extracellular transglutaminase 2 is catalytically inactive, but is transiently activated upon tissue injury (2008), PLoS ONE, 3, e1861.
Organisms: Mus musculus
Metals and ions: Ca2+ (calcium in the putrescine incorporation assay buffer results in activation of previously latent TG2)
Inhibitors (-): (S)-N-(((S)-3-bromo-4,5-dihydroisoxazol-5-yl)methyl)-2-(1-(dimethylamino)naphthalene-5-sulfonamido)-3-(1H-indol-3-yl)propanamide (the majority of cellular TG2 cannot be inhibited in intact cells. The inhibitor potently inhibits cell lysate TG2 activity in the presence of calcium)
Localisation: extracellular (the majority of extracellular TG2 is inactive under normal physiological conditions in cell culture and in vivo. Physical or certain types of chemical injury can lead to rapid enzymatic activation)
Source tissue: small intestine mucosa (acute poly(I:C) injury results in rapid TG2 activation)

Placido, D.; Fernandes, C.G.; Isidro, A.; Carrondo, M.A.; Henriques, A.O.; Archer, M. Auto-induction and purification of a Bacillus subtilis transglutaminase (Tgl) and its preliminary crystallographic characterization (2008), Protein Expr. Purif., 59, 1-8.
Organisms: Bacillus subtilis
Source tissue: spore (coat)
Subunits: monomer (1 * 33000)
Molecular weight: 33000 Da (1 * 33000)
Storage: -20°C, Tgl-His6 protein remains stable for several months
Crystal structure: sitting drop method, X-ray diffraction data are collected using synchrotron radiation to 2.1 A resolution. Crystals of Tgl belong to the tetragonal space group P4(1,3) and contain two molecules per asymmetric unit
Cloning: overproduction of Bacillus subtilis Tgl-His6

Chen, C.S.; Wu, C.H.; Lai, Y.C.; Lee, W.S.; Chen, H.M.; Chen, R.J.; Chen, L.C.; Ho, Y.S.; Wang, Y.J. NF-kappaB-activated tissue transglutaminase is involved in ethanol-induced hepatic injury and the possible role of propolis in preventing fibrogenesis (2008), Toxicology, 246, 148-157.
Organisms: Homo sapiens
Source tissue: HEP-3B cell; Hep-G2 cell; liver (administration of pinocembrin, one of the major components of propolis, inhibits tTG activation and significantly prevents the development of thioacetamide-induced liver cirrhosis. tTG may be an important member of the cascade of factors necessary for ethanol-induced liver fibrogenesis. Pinocembrin could serve as an anti-fibrogenic agent)

Qiu, J.F.; Zhang, Z.Q.; Chen, W.; Wu, Z.Y. Cystamine ameliorates liver fibrosis induced by carbon tetrachloride via inhibition of tissue transglutaminase (2007), World J. Gastroenterol., 13, 4328-4332.
Organisms: Rattus norvegicus
Inhibitors (-): cystamine ameliorates liver fibrosis induced by carbon tetrachloride via inhibition of tissue transglutaminase
Organism: male Sprague Dawley rats

Ponnusamy, M.; Pang, M.; Annamaraju, P.K.; Zhang, Z.; Gong, R.; Chin, Y.E.; Zhuang, S. Transglutaminase-1 protects renal epithelial cells from hydrogen peroxide-induced apoptosis through activation of STAT3 and AKT signaling pathways (2009), Am. J. Physiol. Renal Physiol., 297, F1361-F1370.
Organisms: Mus musculus
Inhibitors (-): Monodansylcadaverine
Function: physiological function (inhibition of TGase activity with monodansylcadervine, or knockdown of TGase-1 with small interference RNA enhances apoptosis and decreased cell survival in hydrogen peroxide-treated renal proximal tubule cells. Overexpression of TGase-1 renders renal proximal tubule cells more resistant to hydrogen peroxide toxicity and monodansylcadaverine treatment blocks this response. Concurrent with renal proximal tubule cells apoptosis, phosphorylation of AKT, signal transducer and activator of transcription-3, and glucogen synthase kinase-3 are observed. Pretreatment of cells with monodansylcadervine or TGase-1 siRNA inhibits phosphorylation of all these molecules)
Expression: up-regulated (eposure of renal proximal tubule cells to hydrogen peroxide resultsin apoptosis and an increase in TGase activity)
Source tissue: renal proximal tubule

Del Duca, S.; Cai, G.; Di Sandro, A.; Serafini-Fracassini, D. Compatible and self-incompatible pollination in Pyrus communis displays different polyamine levels and transglutaminase activity (2009), Amino Acids, 38, 659-667.
Organisms: Pyrus communis
Source tissue: style (In the self-incompatible styles, the TGase activity is higher in comparison to style pollinated with compatible pollen, and high molecular mass cross-linked products are formed, suggesting an involvement of TGase in self-incompatible pollen response)

Di Pierro, P.; Mariniello, L.; Sorrentino, A.; Villalonga, R.; Chico, B.; Porta, R. Putrescine-polysaccharide conjugates as transglutaminase substrates and their possible use in producing crosslinked films (2010), Amino Acids, 38, 669-675.
Organisms: Streptomyces mobaraensis
Substrates and products: putrescine-alginate conjugate + dimethylated casein -> ? (putrescine (1,4-diaminobutane) covalently linked to alginate and low-methoxyl pectin, although the latter at higher concentrations, are able to act as effective acyl acceptor transglutaminase substrates in vitro using both dimethylated casein and soy flour proteins as acyl donors); putrescine-pectin conjugate + dimethylated casein -> ? (putrescine (1,4-diaminobutane) covalently linked to alginate and low-methoxyl pectin, although the latter at higher concentrations, are able to act as effective acyl acceptor transglutaminase substrates in vitro using both dimethylated casein and soy flour proteins as acyl donors); putrescine-pectin conjugate + soy flour protein -> ? (product: reacion produces edible films with low water vapor permeability and improved mechanical properties)
Inhibitors (-): Monodansylcadaverine (inhibition of glutamyl transfer to putrescine-pectin and putrescine-alginate)
Source tissue: commercial preparation
Application: biotechnology (reaction product of putrescine-pectin conjugate and soy flour protein may be used foredible films with low water vapor permeability and improved mechanical properties)

Hitomi, K.; Kitamura, M.; Alea, M.P.; Ceylan, I.; Thomas, V.; El Alaoui, S. A specific colorimetric assay for measuring transglutaminase 1 and factor XIII activities (2009), Anal. Biochem., 394, 281-283.
Organisms: Homo sapiens
Substrates and products: DQMMLPWPAVAL + spermine -> ? (specific substrate of factor XIII); HQSYVDPWMLDH + spermine -> ? (specific substrate of factor XIII)
Source tissue: commercial preparation (plasma factor XIII)
Cloning: isoform TGase 1
Application: analysis (specific tests for measuring the activities of TGase 1 and factor XIII based on their ability to incorporate biotinylated peptides onto spermine-conjugated wells. The rapid and sensitive colorimetric assay shows high sensitivity when TGase isozymes are assayed using their identified preferred substrate peptide. The limit of detection for factor XIII and TGase 1 is as low as 0.01 mU/ml. In each case, good linearity is obtained)

Sugimura, Y.; Yokoyama, K.; Nio, N.; Maki, M.; Hitomi, K. Identification of preferred substrate sequences of microbial transglutaminase from Streptomyces mobaraensis using a phage-displayed peptide library (2008), Arch. Biochem. Biophys., 477, 379-383.
Organisms: Streptomyces mobaraensis
Substrates and products: YELQRPYHSELP + biotinylated cadaverine -> ? (preferred substrate, acitve even in the peptide form); YELQRPYHSELP-glutathione-S-transferase + biotinylated cadaverine -> ? (preferred substrate)

Pardin, C.; Roy, I.; Chica, R.A.; Bonneil, E.; Thibault, P.; Lubell, W.D.; Pelletier, J.N.; Keillor, J.W. Photolabeling of tissue transglutaminase reveals the binding mode of potent cinnamoyl inhibitors (2009), Biochemistry, 48, 3346-3353.
Organisms: Cavia porcellus
Inhibitors (-): 3-(3-methyl-3H-diaziren-3-yl)-N-[4-[(1E)-3-oxo-3-(pyridin-3-yl)prop-1-en-1-yl]phenyl]propanamide (reversible inhibitor and photolabel. In labeling experiments, specific labeling of residue C230)
IC50: 0.028 mM for 3-(3-methyl-3H-diaziren-3-yl)-N-[4-[(1E)-3-oxo-3-(pyridin-3-yl)prop-1-en-1-yl]phenyl]propanamide (pH 7.0, 25°C)
Source tissue: liver
Crystal structure: homology modeling of enzyme photolabeled by 3-(3-methyl-3H-diaziren-3-yl)-N-[4-[(1E)-3-oxo-3-(pyridin-3-yl)prop-1-en-1-yl]phenyl]propanamide. In the closed conformation of enzyme, C230 is more solvent-exposed than in the open conformation. Docking experiments suggest binding modes that block access to the tunnel leading to the active site

Ozaki, S.; Ebisui, E.; Hamada, K.; Goto, J.; Suzuki, A.Z.; Terauchi, A.; Mikoshiba, K. Potent transglutaminase inhibitors, aryl beta-aminoethyl ketones (2010), Bioorg. Med. Chem. Lett., 20, 1141-1144.
Organisms: Cavia porcellus
Inhibitors (-): 1-(1-benzothiophen-2-yl)-3-[benzyl(tert-butyl)amino]propan-1-one; 1-(furan-2-yl)-3-[(2-hydroxyethyl)(propan-2-yl)amino]propan-1-one; 3-[benzyl(ethyl)amino]-1-(5-chlorothiophen-2-yl)propan-1-one; 3-[benzyl(propan-2-yl)amino]-1-(5-bromothiophen-2-yl)propan-1-one; 3-[benzyl(propan-2-yl)amino]-1-(5-chlorothiophen-2-yl)propan-1-one; 3-[benzyl(tert-butyl)amino]-1-(4-nitrophenyl)propan-1-one; 3-[benzyl(tert-butyl)amino]-1-(5-bromothiophen-2-yl)propan-1-one; 3-[benzyl(tert-butyl)amino]-1-(5-chlorothiophen-2-yl)propan-1-one; 3-[benzyl(tert-butyl)amino]-1-(thiophen-2-yl)propan-1-one; 3-[bis(2-hydroxyethyl)amino]-1-(furan-2-yl)propan-1-one; beta-aminoethyl ketones strongly inhibit TGase, alpha- and gamma-aminoalkyl ketones show very weak TGase inhibition
IC50: 0.000081 mM for 3-[benzyl(tert-butyl)amino]-1-(5-bromothiophen-2-yl)propan-1-one (pH 7.5); 0.0001 mM for 3-[benzyl(tert-butyl)amino]-1-(5-chlorothiophen-2-yl)propan-1-one (pH 7.5); 0.00012 mM for 1-(furan-2-yl)-3-[(2-hydroxyethyl)(propan-2-yl)amino]propan-1-one (pH 7.5); 0.00017 mM for 3-[benzyl(tert-butyl)amino]-1-(4-nitrophenyl)propan-1-one (pH 7.5); 0.00019 mM for 3-[benzyl(propan-2-yl)amino]-1-(5-bromothiophen-2-yl)propan-1-one (pH 7.5); 0.00021 mM for 1-(1-benzothiophen-2-yl)-3-[benzyl(tert-butyl)amino]propan-1-one (pH 7.5); 0.00023 mM for 3-[benzyl(propan-2-yl)amino]-1-(5-chlorothiophen-2-yl)propan-1-one (pH 7.5); 0.00036 mM for 3-[bis(2-hydroxyethyl)amino]-1-(furan-2-yl)propan-1-one (pH 7.5); 0.00042 mM for 3-[benzyl(ethyl)amino]-1-(5-chlorothiophen-2-yl)propan-1-one (pH 7.5); 0.00044 mM for 3-[benzyl(tert-butyl)amino]-1-(thiophen-2-yl)propan-1-one (pH 7.5)
Source tissue: liver

Yang, H.L.; Pan, L.; Lin, Y. Purification and on-column activation of a recombinant histidine-tagged pro-transglutaminase after soluble expression in Escherichia coli (2009), Biosci. Biotechnol. Biochem., 73, 2531-2534.
Organisms: Streptomyces mobaraensis
Cloning: expression in Escherichia coli as fusion protein with C-terminal His-tag
Application: synthesis (method for on-column activation of His-tagged enzyme by trypsin. About 89% of pro-MTG-His6 can be transferred to mature MTG-His6 with storage stabilization)

Lin, X.; Soederhaell, K.; Soederhaell, I. Transglutaminase activity in the hematopoietic tissue of a crustacean, Pacifastacus leniusculus, importance in hemocyte homeostasis (2008), BMC Immunol., 9, 58.
Organisms: Pacifastacus leniusculus
Function: physiological function (complete knock-down by RNAi results in changed cell morphology, and cells start to spread intensely. After addition of astakine, a cytokine involved in hematopoiesis, cells start to spread and adopt a morphology similar to that observed after RNAi of TGase. Astakine has no effect on TGase expression, but after a prolonged incubation for one week, TGase activity inside and outside the cells is completely lost)
Source tissue: granule cell (mRNA expression and TGase enzyme activity are high in hematopoietic cells, less in the semi-granular hemocyte and very low in the granular cells); hematopoietic system (TGase is one of the most abundant proteins in hematopoietic tissue. mRNA expression and enzyme activity are high in hematopoietic cells, less in the semi-granular hemocyte and very low in the granular cells); hemocyte (mRNA expression and TGase enzyme activity are high in hematopoietic cells, less in the semi-granular hemocyte and very low in the granular cells)

Enzyme: EC 2.3.2.13: protein-glutamine gamma-glutamyltransferase.
Tovar-Vidales 2008, Names used: TGM2; tissue transglutaminase 2
Zhang 2008, Names used: TGase
Hartley 2008, Protein: recombinantly expressed in Escherichia coli [Homo sapiens]
Hartley 2008, Names used: TGase [Cavia porcellus, Homo sapiens]
Hemung 2008, Names used: TGase
Campisi 2008, Names used: TG-2; type-2 transglutaminase
Akar 2007, Names used: tissue transglutaminase
Siegel 2007, Names used: TG2 [Cavia porcellus, Mus musculus, Homo sapiens]; transglutaminase 2 [Cavia porcellus, Mus musculus, Homo sapiens]
Pinto-Marijuan 2007, Names used: TGase
del Duca 2007, Protein: L. cv. Samsun
del Duca 2007, Names used: TGase
Pinkas 2007, Protein: TGM2 (P21980)
Pinkas 2007, Names used: TG2; transglutaminase 2
Siegel 2008, Names used: TG2; transglutaminase 2
Placido 2008, Names used: TGL
Chen 2008, Names used: tissue transglutaminase; tTG
Lin 2008, Protein: Q964D3